ZXDC (ZXD family zinc finger C)
Homo sapiens, HTRIdb

Content: experimentally verified transcription factor binding to human genes, grouped by technique and paper

Chromatin Immunoprecipitation, PMID 19340300 (1):
CDKN2A
